Organism: Paraburkholderia xenovorans (strain LB400)

Member: 1,4-alpha-glucan branching enzyme GlgB, gene glgB (Bxeno_B0164), UniProt Q13S07, EC 2.4.1.18
  Transfers a segment of a (1->4)-alpha-D-glucan chain to a primary hydroxy group in a similar glucan chain.
  Function: Catalyzes the formation of the alpha-1,6-glucosidic linkages in glycogen by scission of a 1,4-alpha-linked oligosaccharide from growing alpha-1,4-glucan chains and the subsequent attachment of the oligosaccharide to the alpha-1,6 position.
  Evidence for the pathway: by sequence model
Member: Glucose-1-phosphate adenylyltransferase, gene glgC (Bxeno_A1505), UniProt Q141E6, EC 2.7.7.27
  alpha-D-glucose 1-phosphate + ATP + H(+) = ADP-alpha-D-glucose + diphosphate [RHEA:12120]
  Evidence for the pathway: by sequence model

Pathway: glycogen biosynthesis (glycan biosynthesis) in Paraburkholderia xenovorans (strain LB400).
